ADH5: innate immunity interactions
Curated in InnateDB. Organism: Homo sapiens.

- ADH5 physically interacts with SNTA1 (physical interaction). peptide array, PMID 15123239; unspecified method, PMID 15123239
- APP interacts with ADH5 (physical association). protein array, PMID 21832049